# BCL2L12
Type: protein
Organism: Homo sapiens
Identifier: Q9HB09
Protein name: Bcl-2-like protein 12

Curated causal relations that act on it:
GSK3B (Glycogen synthase kinase-3 beta) up-regulates BCL2L12 by phosphorylation at Ser156 (SESPRPCsLPIRPCY).
  Evidence (PMID 22262180; Homo sapiens, glioblastoma cell): Gsk3b phosphorylates bcl2l12 at s156. Ectopic expression of gfp-fused bcl2l12 or bcl2l12a in u87mg cells leads to repression of apoptotic markers and protects against staurosporine (sts) insults, indicating an antiapoptotic role for both bcl2l12 and bcl2l12a. In contrast, no anti-apoptotic ability was seen in bcl2l12(s156a)